MNXR165707: (S)-limonene 3-monooxygenase

Reaction: reduced [NADPH--hemoprotein reductase] (MNXM1090405) + (4S)-limonene (MNXM1372148) + O2 (MNXM735438) = oxidized [NADPH--hemoprotein reductase] (MNXM1090406) + (1S,6R)-isopiperitenol (MNXM2038) + H2O (WATER)
Not balanced or not checked.
Compounds:
- reduced [NADPH--hemoprotein reductase] (MNXM1090405; rheaG:11964)
- (4S)-limonene (MNXM1372148; chebi:15383), C10H16, charge 0, SMILES C=C(C)[C@@H]1CC=C(C)CC1
- O2 (MNXM735438; chebi:15379), O2, charge 0, SMILES O=O
- oxidized [NADPH--hemoprotein reductase] (MNXM1090406; rheaG:11965)
- (1S,6R)-isopiperitenol (MNXM2038; chebi:15406), C10H16O, charge 0, SMILES C=C(C)[C@H]1CCC(C)=C[C@@H]1O
- H2O (WATER; mnx:WATER), H2O, charge 0, SMILES [H]O[H]
EC numbers: 1.14.14.99 ((S)-limonene 3-monooxygenase)

The same reaction in each source database:
- Rhea 15129: (4S)-limonene + reduced [NADPH--hemoprotein reductase] + O2 = (1S,6R)-isopiperitenol + oxidized [NADPH--hemoprotein reductase] + H2O + H(+)
